One subsystem of Corynebacterium tuberculostearicum strain DSM 44922 (BioModels MODEL2407310001), a genome-scale metabolic model of Corynebacterium tuberculostearicum: 10 reactions and 12 genes.
The model assigns no subsystems; reactions are grouped by the KEGG pathway of their KEGG reaction, so a group may be only a fragment of its pathway.

- D-Glycerate 2-phosphate <-> H2O + Phosphoenolpyruvate in the cytosol. Enolase (EC 4.2.1.11), encoded by WP_179386279.1.
- ADP + H+ + Phosphoenolpyruvate -> ATP + Pyruvate in the cytosol. Pyruvate kinase (EC 2.7.1.40), encoded by WP_100067822.1.
- L-Lactate + Nicotinamide adenine dinucleotide <-> H+ + Nicotinamide adenine dinucleotide - reduced + Pyruvate in the cytosol. L-lactate dehydrogenase (EC 1.1.1.27), encoded by WP_179387159.1.
- GTP + Oxaloacetate -> CO2 + GDP + Phosphoenolpyruvate in the cytosol. Phosphoenolpyruvate carboxykinase (GTP) (EC 4.1.1.32), encoded by trmB [WP_179387083_1].
- D-Glycerate 2-phosphate <-> 3-Phospho-D-glycerate in the cytosol. Phosphoglycerate mutase (EC 5.4.2.1, 5.4.2.11, 5.4.2.12), encoded by WP_005323030.1 or WP_179386869.1 or WP_179387104.1.
- 3-Phospho-D-glycerate + ATP <-> 3-Phospho-D-glyceroyl phosphate + ADP in the cytosol. Phosphoglycerate kinase (EC 2.7.2.3), encoded by WP_005328416.1.
- Glyceraldehyde 3-phosphate + Nicotinamide adenine dinucleotide + Phosphate <-> 3-Phospho-D-glyceroyl phosphate + H+ + Nicotinamide adenine dinucleotide - reduced in the cytosol. Glyceraldehyde-3-phosphate dehydrogenase (EC 1.2.1.12, 1.2.1.59), encoded by WP_179386262.1 or WP_179386533.1.
- Dihydroxyacetone phosphate <-> Glyceraldehyde 3-phosphate in the cytosol. Triose-phosphate isomerase (EC 5.3.1.1), encoded by WP_005328415.1.
- Acetaldehyde + H+ + Nicotinamide adenine dinucleotide - reduced <-> Ethanol + Nicotinamide adenine dinucleotide in the cytosol. Alcohol dehydrogenase  reverse rxn  acetaldehyde   ethanol (EC 1.1.1.1, 1.1.1.71), encoded by WP_040425022.1.
- Ethanol + Nicotinamide adenine dinucleotide phosphate <-> Acetaldehyde + H+ + Nicotinamide adenine dinucleotide phosphate - reduced in the cytosol. Alcohol dehydrogenase (ethanol, NADP) (EC 1.1.1.1, 1.1.1.184, 1.1.1.2, 1.1.1.21, 1.1.1.71), encoded by WP_040425022.1.

Genes: WP_040425022.1, WP_179386279.1, WP_179386262.1, WP_179386533.1, WP_179387159.1, trmB, WP_005328416.1, WP_005323030.1, WP_179386869.1, WP_179387104.1, WP_100067822.1, WP_005328415.1

Subsystem: Glycolysis / Gluconeogenesis